Complex: Ap1g1-Ap1s1-Rabep1 complex
Organism: Mus musculus
Source: CORUM 5.0

Subunits:
1. Ap1g1
2. Ap1s1
3. Rabep1